cannabidiolic acid
Mus musculus, Comparative Toxicogenomics Database, MeSH C006884

Cannabidiolic acid results in increased expression of mRNA:
- Cebpa, Fabp4, Pparg (PMID 30611848)

Cannabidiolic acid results in decreased expression of protein:
- Igf1 (PMID 33010341)

Interactions in context:
- cannabidiolic acid promotes the reaction [[INS protein co-treated with Dexamethasone co-treated with 1-Methyl-3-isobutylxanthine] results in increased expression of CEBPA mRNA] (PMID 30611848)
- cannabidiolic acid promotes the reaction [[INS protein co-treated with Dexamethasone co-treated with 1-Methyl-3-isobutylxanthine] results in increased expression of FABP4 mRNA] (PMID 30611848)
- cannabidiolic acid promotes the reaction [[INS protein co-treated with Dexamethasone co-treated with 1-Methyl-3-isobutylxanthine] results in increased expression of PPARG mRNA] (PMID 30611848)
- cannabidiolic acid binds to and results in increased activity of PPARA protein (PMID 30611848)
- cannabidiolic acid binds to and results in increased activity of PPARG protein (PMID 30611848)

Effects on cell and tissue processes:
- cannabidiolic acid inhibits the reaction [[Iodoacetic Acid affects ATP metabolic process] which results in decreased abundance of Adenosine Triphosphate], in Hippocampus, Neurons, Cell Line (PMID 31104297)
- cannabidiolic acid promotes the reaction [[INS protein co-treated with Dexamethasone co-treated with 1-Methyl-3-isobutylxanthine] results in increased positive regulation of lipid storage], in 3T3-L1 Cells (PMID 30611848)
- cannabidiolic acid inhibits the reaction [[MECP2 protein mutant form results in increased sensory perception of pain] which results in increased response to heat], in Foot (PMID 33010341)
